Pathway: lipoprotein biosynthesis (diacylglyceryl transfer)
Organism: Shigella boydii serotype 4 (strain Sb227)

Class: Protein modification

Member: Phosphatidylglycerol--prolipoprotein diacylglyceryl transferase, gene lgt (SBO_2720), UniProt Q31XF9, EC 2.5.1.145
  L-cysteinyl-[prolipoprotein] + a 1,2-diacyl-sn-glycero-3-phospho-(1'-sn-glycerol) = an S-1,2-diacyl-sn-glyceryl-L-cysteinyl-[prolipoprotein] + sn-glycerol 1-phosphate + H(+) [RHEA:56712]
  Location: Cell inner membrane; Multi-pass membrane protein
  Evidence for the pathway: by sequence model
